Protoporphyrin-IX biosynthesis in Deinococcus radiodurans (strain ATCC 13939 / DSM 20539 / JCM 16871 / CCUG 27074 / LMG 4051 / NBRC 15346 / NCIMB 9279 / VKM B-1422 / R1)

Class: Porphyrin-containing compound metabolism

Sub-pathway: 5-aminolevulinate from L-glutamyl-tRNA(Glu)
Step 1 of 2: Glutamyl-tRNA reductase, gene hemA (DR_2547), UniProt Q9RRE5, EC 1.2.1.70
  (S)-4-amino-5-oxopentanoate + tRNA(Glu) + NADP(+) = L-glutamyl-tRNA(Glu) + NADPH + H(+) [RHEA:12344]
  Function: Catalyzes the NADPH-dependent reduction of glutamyl-tRNA(Glu) to glutamate 1-semialdehyde (GSA).
  Evidence for the pathway: by sequence model
Step 2 of 2: Glutamate-1-semialdehyde 2,1-aminomutase, gene hemL (DR_0555), UniProt Q9RWW0, EC 5.4.3.8
  (S)-4-amino-5-oxopentanoate = 5-aminolevulinate [RHEA:14265]
  Cofactors: pyridoxal 5'-phosphate
  Location: Cytoplasm
  Evidence for the pathway: by sequence model

Sub-pathway: coproporphyrinogen-III from 5-aminolevulinate
Step 2 of 4: Porphobilinogen deaminase, gene hemC (DR_2352), UniProt Q9RRY0, EC 2.5.1.61
  4 porphobilinogen + H2O = hydroxymethylbilane + 4 NH4(+) [RHEA:13185]
  Cofactors: dipyrromethane
Step 4 of 4: Uroporphyrinogen decarboxylase, gene hemE (DR_1133), UniProt Q9RV96, EC 4.1.1.37
  uroporphyrinogen III + 4 H(+) = coproporphyrinogen III + 4 CO2 [RHEA:19865]
  Location: Cytoplasm
  Function: Catalyzes the decarboxylation of four acetate groups of uroporphyrinogen-III to yield coproporphyrinogen-III.
  Evidence for the pathway: by sequence model
